# tRNA(Met)
Type: small molecule
Organism: Homo sapiens
Identifier: CHEBI:29173

Curated causal relations that act on it:
Nucleolar ribonuclease P complex (complex: RPP25, RPP40, POP7, RPP14, POP4, RPP38, RPP30, RPP21, POP1, POP5) up-regulates the quantity of tRNA(Met) (small molecule) by chemical modification.
  Evidence (PMID 30454648; Homo sapiens): Ribonuclease (RNase) P is a ubiquitous ribozyme that cleaves the 5' leader from precursor tRNAs. Here, we report cryo-electron microscopy structures of the human nuclear RNase P alone and in complex with tRNAVal. Human RNase P is a large ribonucleoprotein complex that contains 10 protein components and one catalytic RNA.

RNA Polymerase III (complex: POLR3A, POLR1C, POLR3G, CRCP, POLR3D, POLR1D, POLR2E, POLR2H, POLR2K, POLR2F, POLR2L, POLR3C, POLR3F, POLR3E, POLR3B, POLR3K, POLR3H) up-regulates the quantity of tRNA(Met) (small molecule) by chemical modification.
  Evidence (PMID 27911719; Homo sapiens): RNAPIII is specialized for transcription of short, abundant nonprotein-coding RNA transcripts. In addition to all tRNAs, RNAPIII transcribes the 5S rRNA and other essential RNAs, including the U6 small nuclear RNA (snRNA), the snR52 small nucleolar RNA and the RNA components of the signal recognition particle (SRP1) and RNase P (RPR1)

Multiaminoacyl-tRNA synthetase (complex: EEF1E1, EPRS1, DARS1, IARS1, QARS1, RARS1, MARS1, AIMP1, AIMP2, KARS1, LARS1) down-regulates the quantity of tRNA(Met) (small molecule) by chemical modification.
  Evidence (PMID 28271488; Homo sapiens): Aminoacyl-tRNA synthetases (AARSs) are essential enzymes that specifically aminoacylate one tRNA molecule by the cognate amino acid. In mammals, nine synthetases, those specific for amino acids Arg, Asp, Gln, Glu, Ile, Leu, Lys, Met and Pro, associate into a multi-aminoacyl-tRNA synthetase complex, an association which is believed to play a key role in the cellular organization of translation, but also in the regulation of the translational and nontranslational functions of these enzymes.